Potential mechanism of HBO treatment on intestinal barrier after SCI
Hyperbaric Oxygen Treatment Improves Intestinal Barrier Function After Spinal Cord Injury in Rats. Xuehua Liu, et al. Front Neurol. 2020;11:563281. PMC7593681, F9

The potential mechanism of HBO treatment on intestinal barrier after SCI. The intestinal mechanical barrier mainly consisted of intact intestinal epithelial cells and their close connections. The connections between adjacent epithelial cells include tight junctions (TJs), adherent junctions (AJs), and desmosomes. TJs are mainly composed of claudins, occludin, and ZO. TJs are regulated by Rho/ROCK signaling pathway. HBO treatment increased the expression of occludin and ZO-1 following SCI and improved intestinal barrier integrity. Furthermore, HBO treatment significantly inhibited Rho/ROCK signaling pathway, which may be the mechanism of HBO treatment on regulating TJ proteins. Arrows indicate activation and lines with bars inhibition. For details, see text. HBO, hyperbaric oxygen; SCI, spinal cord injury.

Automatic matches of the figure's words to Homo sapiens gene names (unchecked): RHO, ROCK1, CDH1
